Cep89 (MGI:MGI:1919390)
Organism: Mus musculus
Type: Gene Ontology causal activity model

Annotated activities:
- Cep89 acts causally upstream of or within cilium assembly [GO_REF:0000008]
- Cep89 has protein binding; input Pspc1 [PMID 11591653]
Other statements:
- Cep89 (located in centriole) [PMID 24469809]
- Cep89 (located in motile cilium) [PMID 23789104]
- Cep89 (part of ciliary transition fiber) [PMID 23789104]